Caption: Schematic representation of the TAAR1 signaling pathways in the NAc. It should be noted that the subcellular distribution (presynaptic vs. post-synaptic; intracellular vs. membrane) of TAAR1 in the nucleus accumbens (NAc) is unclear. Modulation of DAT internalization by TAAR1 in the presynaptic terminal is dependent on PKC activation. TAAR1 enhances the function of presynaptic D2R while inhibiting post-synaptic D2R. In the post-synaptic membrane, TAAR1 activation-induced ERK1/2 and PKA/CREB signaling pathways are inhibited by the activation of TAAR1-D2R heterodimers. TAAR1 also signals through AKT/GSK3β pathway. TAAR1, trace amine-associated receptor 1; D2R, dopamine D2 receptors; PKA, protein kinase A; PKC, protein kinase C; ERK1/2, extracellular signal-regulated protein kinases 1 and 2; AKT, protein kinase B; GSK3β, glycogen synthase kinase 3β; CREB, cAMP response element binding protein; NFAT, nuclear factor of activated T-cells.
Paper: TAAR1 in Addiction: Looking Beyond the Tip of the Iceberg. Jian-Feng Liu, et al. Front Pharmacol. 2018;9:279. PMC5881156, F2
Pathway figure: TAAR1 signaling pathways in the nucleus accumbens
